ddx41 (ZFIN:ZDB-GENE-030131-1927)
GO-CAM causal activity model. Organism: Danio rerio.

Annotated activities:
- ddx41 acts causally upstream of or within response to virus [PMID 25972544]
- ddx41 acts causally upstream of or within positive regulation of non-canonical NF-kappaB signal transduction [PMID 29942316]
- ddx41 acts causally upstream of or within innate immune response [PMID 29942316]
Other statements:
- ddx41 (located in cytoplasm) [PMID 29942316]
- ddx41 (located in nucleus) [PMID 29942316]